MNXR178525: RXN0-6958.c

Reaction: CPLX0-7970 (MNXM507173) + hypochlorous acid (MNXM733724) = CPLX0-8075 (MNXM507191)
Not balanced or not checked.

The same reaction in each source database:
- ModelSEED rxn28791 (RXN0-6958.c): hypochlorite + CPLX0-7970 = CPLX0-8075
